Reaction: 9 NADH (MNXM10) + 10 acetyl-CoA (MNXM1104266) + 7 FADH2 (MNXM1105762) + 23 H(+) (MNXM1) = 7 FAD (MNXM1364149) + (8Z,11Z)-eicosadienoyl-CoA (MNXM1371775) + 9 CoA (MNXM727276) + 9 NAD(+) (MNXM8) + 9 H2O (WATER)
Mass and charge balanced.
Compounds:
- NADH (MNXM10; chebi:57945), C21H27N7O14P2, charge -2, SMILES NC(=O)C1=CN([C@@H]2O[C@H](COP(=O)([O-])OP(=O)([O-])OC[C@H]3O[C@@H](N4C=NC5=C4N=CN=C5N)[C@H](O)[C@@H]3O)[C@@H](O)[C@H]2O)C=CC1
- acetyl-CoA (MNXM1104266; chebi:57288), C23H34N7O17P3S, charge -4, SMILES CC(=O)SCCNC(=O)CCNC(=O)[C@H](O)C(C)(C)COP(=O)([O-])OP(=O)([O-])OC[C@H]1O[C@@H](N2C=NC3=C2N=CN=C3N)[C@H](O)[C@@H]1OP(=O)([O-])[O-]
- FADH2 (MNXM1105762; chebi:58307), C27H33N9O15P2, charge -2, SMILES CC1=CC2=C(C=C1C)N(C[C@H](O)[C@H](O)[C@H](O)COP(=O)([O-])OP(=O)([O-])OC[C@H]1O[C@@H](N3C=NC4=C3N=CN=C4N)[C@H](O)[C@@H]1O)C1=C(N2)C(=O)NC(=O)N1
- H(+) (MNXM1; mnx:PROTON), H, charge 1, SMILES [H+]
- FAD (MNXM1364149; chebi:57692), C27H33N9O15P2, charge 0, SMILES CC1=CC2=C(C=C1C)N(C[C@H](O)[C@H](O)[C@H](O)COP(=O)(O)OP(=O)(O)OC[C@H]1O[C@@H](N3C=NC4=C3N=CN=C4N)[C@H](O)[C@@H]1O)C1=NC(=O)NC(=O)C1=N2
- (8Z,11Z)-eicosadienoyl-CoA (MNXM1371775; chebi:78670), C41H66N7O17P3S, charge -4, SMILES CCCCCCCC/C=C\C/C=C\CCCCCCC(=O)SCCNC(=O)CCNC(=O)[C@H](O)C(C)(C)COP(=O)([O-])OP(=O)([O-])OC[C@H]1O[C@@H](N2C=NC3=C2N=CN=C3N)[C@H](O)[C@@H]1OP(=O)([O-])[O-]
- CoA (MNXM727276; chebi:57287), C21H32N7O16P3S, charge -4, SMILES CC(C)(COP(=O)([O-])OP(=O)([O-])OC[C@H]1O[C@@H](N2C=NC3=C2N=CN=C3N)[C@H](O)[C@@H]1OP(=O)([O-])[O-])[C@@H](O)C(=O)NCCC(=O)NCCS
- NAD(+) (MNXM8; chebi:57540), C21H26N7O14P2, charge -1, SMILES NC(=O)C1=CC=C[N+]([C@@H]2O[C@H](COP(=O)([O-])OP(=O)([O-])OC[C@H]3O[C@@H](N4C=NC5=C4N=CN=C5N)[C@H](O)[C@@H]3O)[C@@H](O)[C@H]2O)=C1
- H2O (WATER; mnx:WATER), H2O, charge 0, SMILES [H]O[H]

The same reaction in each source database:
- BiGG: 10 Acetyl-CoA + 7 Flavin adenine dinucleotide reduced + 9 H+ + 9 Nicotinamide adenine dinucleotide - reduced = 9 Coenzyme A + 7 Flavin adenine dinucleotide oxidized + 9 H2O H2O + 9 Nicotinamide adenine dinucleotide + 8Z,11Z-Eicosadienoyl Coenzyme A
- VMH: 9 Water + 9 Nicotinamide adenine dinucleotide + 9 Coenzyme A + 7 Flavin adenine dinucleotide oxidized + 8Z,11Z-Eicosadienoyl Coenzyme A => 9 h + 9 Nicotinamide adenine dinucleotide - reduced + 10 Acetyl-CoA + 7 Flavin adenine dinucleotide reduced

Names: Enoyl Coenzyme A Hydratase

Source identifiers: BiGG HMR_3413, VMH HMR_3413
MetaNetX MNXR158690
